TSLP: innate immunity interactions
Curated in InnateDB. Organism: Homo sapiens.

APP physically associates with TSLP (physical association; TSLP DNA). protein array, PMID 21832049
NFKB1 physically associates with TSLP promoter (physical association; NFKB1 DNA, TSLP DNA). chromatin immunoprecipitation assay, epithelial cell, bronchial epithelial cell line, PMID 18832669
NFKB1 physically associates with TSLP promoter (physical association; NFKB1 DNA, TSLP DNA). electrophoretic mobility shift assay, epithelial cell of lung, lund adenocarcinoma cell line, PMID 17213320
NFKB1 physically associates with TSLP promoter (physical association; NFKB1 DNA, TSLP DNA). electrophoretic mobility supershift assay, epithelial cell, colorectal adenocarcinoma cell line, PMID 23310954
RELA physically associates with TSLP promoter (physical association; TSLP DNA). electrophoretic mobility shift assay, epithelial cell of lung, lund adenocarcinoma cell line, PMID 17213320
RELA physically associates with TSLP promoter (physical association; TSLP DNA). electrophoretic mobility supershift assay, epithelial cell, colorectal adenocarcinoma cell line, PMID 23310954
TSLP physically associates with IL7R (physical association; TSLP DNA). competition binding, myelomonocytic leukemia cell, PMID 11480573
TSLP physically associates with IL7R and CRLF2 (physical association; TSLP DNA). fluorescence technology, pro-B cell, peripheral blood, PMID 11418668
TSLP, CRLF2 and IL7R form heteromeric receptor complex. (complex assembly; TSLP DNA). membrane bound complementation assay, pro-B cell, peripheral blood, PMID 11418668